Pathway: peptidyl-diphthamide biosynthesis
Organism: Methanococcus maripaludis (strain C7 / ATCC BAA-1331)

Class: Protein modification

Member: Diphthine synthase, gene dphB (MmarC7_1609), UniProt A6VJP1, EC 2.1.1.98
  2-[(3S)-amino-3-carboxypropyl]-L-histidyl-[translation elongation factor 2] + 3 S-adenosyl-L-methionine = diphthine-[translation elongation factor 2] + 3 S-adenosyl-L-homocysteine + 3 H(+) [RHEA:36415]
  Evidence for the pathway: by sequence model
